# (GalNAc)2 (Ser/Thr)1
KEGG glycan G00030

[Properties]
Mass: 406.4 (Ser/Thr)
Composition: (GalNAc)2 (Ser/Thr)1

[Pathways]
Mucin type O-glycan biosynthesis (map00512)
Metabolic pathways (map01100)

[Cross-references]
GlyTouCan: G00039MO
JCGGDB: JCGG-STR025804

[References]
Wu AM. Carbohydrate structural units in glycoproteins and polysaccharides as important ligands for Gal and GalNAc reactive lectins. J Biomed Sci 10:676-88 (2003) PMID:14631106
